Pathway figure: APP glycosylation through intracellular secretory pathway
Paper: Hydrogen Sulfide Inhibits A2A Adenosine Receptor Agonist Induced β-Amyloid Production in SH-SY5Y Neuroblastoma Cells via a cAMP Dependent Pathway. Bhushan Vijay Nagpure, et al. PLoS One. 2014;9(2):e88508. PMC3921165, F9

Caption: APP is an integral membrane protein which undergoes post-translational modification such as glycosylation during its transfer through intracellular secretory pathway. The mature isoform of APP (i.e. APP holoprotein) is then acted upon by β- and γ-secretases to generate Aβ. The A2A receptor agonist, HENECA, induces production of Aβ42 in SH-SY5Y cells via cAMP/PKA/CREB pathway. It enhances both synthesis and maturation processes of APP increasing total APP production. It also stimulates γ-secretase activity in mAPP cleavage resulting in Aβ generation. H2S not only interferes with the step of APP maturation, but also attenuates the production of APP holoprotein. By inhibiting AC (and subsequent cAMP production), H2S also inhibits γ-secretase activity. It ultimately leads to decreased production in Aβ.
